Saccharomyces cerevisiae S288C: enzymatic reactions outside pathways, EC 3.6

Source: YeastPathways

Reactions:
- GTP + H2O => GMP + diphosphate + H+ (EC 3.6.1.9; RXN-14140)
   enzyme: GTP diphosphatase, encoded by NPP2 (YEL016C), NPP1 (YCR026C)
- UTP + H2O => UMP + diphosphate + H+ (EC 3.6.1.9; RXN-14139)
   enzyme: UTP diphosphatase, encoded by NPP2 (YEL016C), NPP1 (YCR026C)
- a 5'-(N7-methyl 5'-triphosphoguanosine)-(ribonucleotide)-[mRNA] + H2O => N7-methylguanosine 5'-phosphate + a diphospho-5'-ribonucleotide-[mRNA] + 2 H+ (EC 3.6.1.59; RXN-12826)
   enzyme: 5'-(N(7)-methyl 5'-triphosphoguanosine)-(mRNA) diphosphatase, gene not recorded (protein CPX-1185)
   enzyme: 5′-(N7-methyl 5′-triphosphoguanosine)-[mRNA] diphosphatase, gene not recorded (protein CPX-1179)
- a 5'-(N7-methyl 5'-triphosphoguanosine)-(ribonucleotide)-[mRNA] + H2O => N7-methylguanosine 5'-diphosphate + a 5'-phosphopurine-[mRNA] + 2 H+ (EC 3.6.1.62; RXN-12817)
   enzyme: decapping enzyme complex catalytic subunit, gene not recorded (protein CPX-1628)
- H2O + UTP => H+ + phosphate + UDP (EC 3.6.1.15; RXN-12196)
   enzyme: nucleoside-triphosphatase, encoded by FAP7 (YDL166C)
- H2O + CTP => H+ + phosphate + CDP (EC 3.6.1.15; RXN-12195)
   enzyme: nucleoside-triphosphatase, encoded by FAP7 (YDL166C)
- a [chaperone-ADP]-[disordered-form scaffold protein] complex + ATP => an [Fe-S cluster biosynthesis chaperone]-ATP + a [disordered-form [Fe-S] cluster scaffold protein] + ADP (EC 3.6.4; RXN-14391)
   enzyme: SSQ1 chaperone ATPase, encoded by SSQ1 (YLR369W); evidence: experimental, PMID 12756240
- 8-oxo-dGTP + H2O => H+ + 8-oxo-dGMP + diphosphate (EC 3.6.1.55; RXN-11396)
   enzyme: 8-oxo-dGTP diphosphatase, encoded by PCD1 (YLR151C)
- a 1,2-diacyl-sn-glycerol 3-diphosphate + H2O => a phosphatidate + phosphate + H+ (EC 3.6.1.75; RXN-11277)
   enzyme: diacylglycerol diphosphate phosphatase, encoded by LPP1 (YDR503C); evidence: experimental, PMID 9603941
   enzyme: diacylglycerol pyrophosphate phosphatase, encoded by DPP1 (YDR284C); inhibited by diphosphate; Km a 1,2-diacyl-sn-glycerol 3-diphosphate 230 µM; evidence: experimental, PMID 8567632, 10545184
- 1D-myo-inositol 3-diphosphate 1,2,4,5,6-pentakisphosphate + H2O <=> 2 H+ + phytate + phosphate (EC 3.6.1.52; RXN-10978)
   enzyme: diadenosine and diphosphoinositol polyphosphate phosphohydrolase, encoded by DDP1 (YOR163W)
- 1D-myo-inositol 1-diphosphate 2,3,4,5,6-pentakisphosphate + H2O <=> phytate + phosphate + H+ (EC 3.6.1.52; RXN-10977)
   enzyme: diadenosine and diphosphoinositol polyphosphate phosphohydrolase, encoded by DDP1 (YOR163W)
- 1D-myoinositol 5-diphosphate 1,2,3,4,6-pentakisphosphate + H2O => phytate + phosphate + H+ (EC 3.6.1.52; RXN-10964)
   enzyme: 1D-myoinositol 5-diphosphate 1,2,3,4,6-pentakisphosphate phosphatase, encoded by SIW14 (YNL032W); Km 1D-myoinositol 5-diphosphate 1,2,3,4,6-pentakisphosphate 35 µM; kcat 1D-myoinositol 5-diphosphate 1,2,3,4,6-pentakisphosphate 2.5 /s; evidence: experimental, PMID 26828065. Note: Activity toward 4-nitrophenyl phosphate, polyphosphate and lipid inositol phosphates was low [PMID 26828065].
   enzyme: diadenosine and diphosphoinositol polyphosphate phosphohydrolase, encoded by DDP1 (YOR163W)
- a diphospho-1D-myo-inositol tetrakisphosphate + H2O => D-myo-inositol 1,3,4,5,6-pentakisphosphate + phosphate + H+ (EC 3.6.1.52; RXN-10963)
   enzyme: diadenosine and diphosphoinositol polyphosphate phosphohydrolase, encoded by DDP1 (YOR163W)
- a 5'-triphospho-purine-[mRNA] + H2O => a diphospho-5'-purine-3'-[mRNA] + phosphate + H+ (EC 3.6.1.74; POLYNUCLEOTIDE-5-PHOSPHATASE-RXN)
   enzyme: polynucleotide 5'-phosphatase, encoded by CTL1 (YMR180C)
- a nucleoside triphosphate + H2O => a nucleoside 5'-monophosphate + diphosphate + H+ (EC 3.6.1.9; NUCLEOTIDE-PYROPHOSPHATASE-RXN)
   enzyme: nucleoside triphosphate pyrophosphohydrolase, encoded by HAM1 (YJR069C)
   enzyme: nucleotide diphosphatase, encoded by NPP2 (YEL016C), NPP1 (YCR026C)
- H2O + diphosphate => H+ + 2 phosphate (EC 3.6.1.1; INORGPYROPHOSPHAT-RXN)
   enzyme: inorganic diphosphatase, encoded by IPP1 (YBR011C)
   enzyme: inorganic pyrophosphatase, encoded by PPA2 (YMR267W)
- H2O + GDP => H+ + GMP + phosphate (EC 3.6.1.42; GUANOSINE-DIPHOSPHATASE-RXN)
   enzyme: guanosine diphosphatase of Golgi membrane, encoded by GDA1 (YEL042W)
- ITP + H2O => H+ + IMP + diphosphate (EC 3.6.1.66, 3.6.1.9; RXN0-6382)
   enzyme: ITP diphosphatase, encoded by NPP2 (YEL016C), NPP1 (YCR026C)
- GTP + H2O => H+ + GDP + phosphate (EC 3.6.1, 3.6.1.15, 3.6.5.6, 3.6.5.5, 3.6.5.4, 3.6.5.3, 3.6.5.2, 3.6.5.1; RXN0-5462)
   enzyme: putative GTPase, encoded by LSG1 (YGL099W), RHB1 (YCR027C), NOG1 (YPL093W), YOR262W, NOG2 (YNR053C), MTG1 (YMR097C)
   enzyme: nucleoside-triphosphatase, encoded by FAP7 (YDL166C)
   enzyme: GTPase, encoded by BMS1 (YPL217C), RIA1 (YNL163C), GUF1 (YLR289W), NPA3 (YJR072C), MTG2 (YHR168W)
- dTTP + H2O => H+ + dTMP + diphosphate (EC 3.6.1.9; RXN0-5107)
   enzyme: dTTP diphosphatase, encoded by NPP2 (YEL016C), NPP1 (YCR026C)
- NADH + H2O <=> 2 H+ + reduced β-nicotinamide D-ribonucleotide + AMP (EC 3.6.1.22; RXN0-4401)
   enzyme: NAD(+) diphosphatase, encoded by NPY1 (YGL067W)
- dGTP + H2O => H+ + dGMP + diphosphate (EC 3.6.1.9, 3.6.1; RXN0-385)
   enzyme: dGTP diphosphatase, encoded by NPP2 (YEL016C), NPP1 (YCR026C)
- dATP + H2O => dAMP + diphosphate + H+ (EC 3.6.1, 3.6.1.9; RXN0-384)
   enzyme: dATP diphosphatase, encoded by NPP2 (YEL016C), NPP1 (YCR026C)
- CTP + H2O => H+ + CMP + diphosphate (EC 3.6.1.9, 3.6.1.65; RXN0-383)
   enzyme: CTP diphosphatase, encoded by NPP2 (YEL016C), NPP1 (YCR026C)
- ADP-D-ribose + H2O => AMP + D-ribofuranose 5-phosphate + 2 H+ (EC 3.6.1.53, 3.6.1.13; RXN0-1441)
   enzyme: YSA1, encoded by YSA1 (YBR111C)
- long chain polyphosphate + H2O => long chain polyphosphate + phosphate (EC 3.6.1.11; EXOPOLYPHOSPHATASE-RXN)
   enzyme: exopolyphosphatase, encoded by PPX1 (YHR201C)
   enzyme: PPN1, encoded by PPN1 (YDR452W)
- a polyphosphate + n H2O <=> an oligophosphate (EC 3.6.1.10; ENDOPOLYPHOSPHATASE-RXN)
   enzyme: endopolyphosphatase, encoded by PPN1 (YDR452W)
   enzyme: polyphosphatase, encoded by DDP1 (YOR163W)
- a dolichyl diphosphate + H2O <=> a dolichyl phosphate + H+ + phosphate (EC 3.6.1.43; DOLICHYLDIPHOSPHATASE-RXN)
   enzyme: CAX4, encoded by CAX4 (YGR036C)
- dCTP + H2O => H+ + dCMP + diphosphate (EC 3.6.1.9, 3.6.1.12, 3.6.1.65; DCTP-PYROPHOSPHATASE-RXN)
   enzyme: dCTP diphosphatase, encoded by NPP2 (YEL016C), NPP1 (YCR026C)
- P1,P3-bis(5'-adenosyl) triphosphate + H2O <=> 2 H+ + AMP + ADP (EC 3.6.1.29; BIS5-ADENOSYL-TRIPHOSPHATASE-RXN)
   enzyme: bis(5'-adenosyl)-triphosphatase, encoded by HNT2 (YDR305C)
- a 5'-triphospho-ribonucleotide-[mRNA] + H2O => a diphospho-5'-ribonucleotide-[mRNA] + phosphate + H+ (EC 3.6.1.74; RXN-21860)
   enzyme: mRNA 5′-triphosphate phosphatase, encoded by CET1 (YPL228W); cofactors: Mg2+; Km a 5'-triphospho-purine-[mRNA] 1.4 µM; evidence: experimental, PMID 9345280. Note: The enzyme can hydrolyze the γ-phosphoryl group of pppGp, but RNA substrates with longer chain length are preferred [PMID 6094533].
- H2O + a pyrophosphate-containing inositol phosphate => phosphate + a myo-inositol-polyphosphate (EC 3.6.1.52; 3.6.1.52-RXN)
   enzyme: diadenosine and diphosphoinositol polyphosphate phosphohydrolase, encoded by DDP1 (YOR163W)
- 2 H2O + CTP => 2 H+ + 2 phosphate + CMP (EC 3.6.1.5; RXN-12200)
   enzyme: CTP diphosphatase, encoded by YND1 (YER005W); cofactors: Mn2+; evidence: experimental, PMID 10409709
- 2 H2O + UTP => 2 H+ + 2 phosphate + UMP (EC 3.6.1.5; RXN-12199)
   enzyme: UTP phosphatase, encoded by YND1 (YER005W); cofactors: Mn2+; evidence: experimental, PMID 10409709
